# UDP-alpha-D-glucose:mogrol 3-O-glucosyltransferase
KEGG reaction R11939

Equation:
UDP-glucose + Mogrol <=> Mogroside IE + UDP

Compounds:
UDP (C00015, C9H14N2O12P2)
UDP-glucose (C00029, C15H24N2O17P2)
Mogrol (C21782, C30H52O4)
Mogroside IE (C21783, C36H62O9)

Substrate-product pairs:
UDP / UDP-glucose (RC00005)
Mogrol / Mogroside IE (RC00049)

Enzymes:
mogroside IE synthase (EC 2.4.1.350)

Orthologs:
mogroside IE synthase (UGT74AC1, K22426)

Cross-references:
RHEA: 52047
